C1b-C1c:*-O1a:C3b+C8y-C3b+C8y
KEGG reaction class RC02540 (atom-type changes at the reaction centre, the different atoms and the matched atoms)

Substrate-product pairs
Mandelonitrile / Phenylacetonitrile
(S)-4-Hydroxymandelonitrile / 4-Hydroxyphenylacetonitrile

Reactions
4-Hydroxyphenylacetonitrile + Oxygen + [Reduced NADPH---hemoprotein reductase] <=> (S)-4-Hydroxymandelonitrile + [Oxidized NADPH---hemoprotein reductase] + H2O (R02708)
Phenylacetonitrile + [Reduced NADPH---hemoprotein reductase] + Oxygen <=> Mandelonitrile + [Oxidized NADPH---hemoprotein reductase] + H2O (R11733)

Pathways
Cyanoamino acid metabolism (rn00460)
Metabolic pathways (rn01100)
Biosynthesis of secondary metabolites (rn01110)

Orthologs
phenylacetaldehyde oxime monooxygenase [EC:1.14.14.44] (K00495)
4-hydroxyphenylacetaldehyde oxime monooxygenase [EC:1.14.14.37] (K13029)
